MNXR120272: reaction in the MetaNetX namespace

Reaction: benzoyl-CoA (MNXM1363941) + pyrrothine (MNXM147605) = benzoyl-pyrrothine (MNXM148100) + CoA (MNXM727276)
Mass and charge balanced.
Compounds:
- benzoyl-CoA (MNXM1363941; chebi:57369), C28H36N7O17P3S, charge -4, SMILES CC(C)(COP(=O)([O-])OP(=O)([O-])OC[C@H]1O[C@@H](N2C=NC3=C2N=CN=C3N)[C@H](O)[C@@H]1OP(=O)([O-])[O-])[C@@H](O)C(=O)NCCC(=O)NCCSC(=O)C1=CC=CC=C1
- pyrrothine (MNXM147605; metacycM:CPD-17939), C6H6N2OS2, charge 0, SMILES CN1C(=O)C(N)=C2SSC=C21
- benzoyl-pyrrothine (MNXM148100; metacycM:CPD-17937), C13H10N2O2S2, charge 0, SMILES CN1C(=O)C(NC(=O)C2=CC=CC=C2)=C2SSC=C21
- CoA (MNXM727276; chebi:57287), C21H32N7O16P3S, charge -4, SMILES CC(C)(COP(=O)([O-])OP(=O)([O-])OC[C@H]1O[C@@H](N2C=NC3=C2N=CN=C3N)[C@H](O)[C@@H]1OP(=O)([O-])[O-])[C@@H](O)C(=O)NCCC(=O)NCCS
EC numbers: 2.3.1

The same reaction in each source database:
- MetaCyc RXN-16658: benzoyl-CoA + pyrrothine => benzoyl-pyrrothine + coenzyme A
- MetaCyc RXN-16662: benzoyl-CoA + pyrrothine = benzoyl-pyrrothine + coenzyme A
- ModelSEED rxn43523: Benzoyl-CoA + pyrrothine = CoA + benzoyl-pyrrothine
